A compound

[Properties]
- Formula: C23H35NO3
- Exact mass: 373.2617
- Mol weight: 373.5289

[Classification]
- Lipids > PK  Polyketides > PK14 Non-ribosomal peptide/polyketide hybrids

Name of this compound: Myxalamid D
KEGG compound C12161

[Cross-references]
- CAS: 86934-12-5
- PubChem: 14308
- ChEBI: 31875
- NIKKAJI: J1.410.857B
